Ortholog: diaminopropionate ammonia-lyase
KEGG ortholog K01751
EC: 4.3.1.15

Functional classification
KEGG Orthology (KO) > Not Included in Pathway or Brite > Unclassified: metabolism > Enzymes with EC numbers
Enzymes > 4. Lyases > 4.3  Carbon-nitrogen lyases > 4.3.1  Ammonia-lyases > 4.3.1.15  diaminopropionate ammonia-lyase

Genes in model organisms
Escherichia coli K-12 MG1655: ygeX

Cross-references
COG: COG1171
GO: 0008838

References
Khan F et al. Characterization of recombinant diaminopropionate ammonia-lyase from Escherichia coli and Salmonella typhimurium. Biochem Biophys Res Commun 306:1083-8 (2003) doi:10.1016/S0006-291X(03)01100-8
